Additional metabolic pathways

Organism: Bacillus subtilis 168
Source: SubtiWiki functional category

Parent categories: Metabolism

Sub-categories: Biosynthesis of cell wall components; Biosynthesis of cofactors; Phosphate metabolism; Iron metabolism; Miscellaneous metabolic pathways; Sulfur metabolism
